Organism: Alcaligenaceae
Source: RegPrecise 3
Regulator type: Transcription factor
Genomes: Bordetella bronchiseptica RB50 (9 genes); Bordetella petrii DSM 12804 (10 genes)
Most common sites: TTATTCATAATTATGAATTA, TTTCCTATAATTATGAATTA

Regulated gene orthologs, most conserved first:
- mlnR (Transcriptional regulator of malonate metabolism, GntR family): 2 of 2 genomes (BB3362, Bpet3277)
- matA (Malonyl-CoA decarboxylase): 2 of 2 genomes (BB3361, Bpet3276)
- BB3360 (methylmalonyl CoA decarboxylase/enoyl-CoA hydratase): 2 of 2 genomes (BB3360, Bpet3275)
- matB (Malonyl CoA synthetase): 2 of 2 genomes (BB3359, Bpet3274)
- BAV2471 (ABC transporter substrate-binding protein): 2 of 2 genomes (BB3356, Bpet3270)
- BAV2470 (ABC transporter, permease protein): 2 of 2 genomes (BB3355, Bpet3269)
- BAV2469 (ABC transporter, ATP-binding protein): 2 of 2 genomes (BB3354, Bpet3268)
- sodC (Superoxide dismutase [Cu-Zn] precursor (EC 1.15.1.1)): 1 of 2 genomes (BB3357)
- matP (TRAP-type malonate transport system, periplasmic component): 1 of 2 genomes (Bpet3273)
- matM (TRAP-type malonate transport system, small permease component): 1 of 2 genomes (Bpet3272)
- matQ (TRAP-type malonate transport system, large permease component): 1 of 2 genomes (Bpet3271)

Regulog: MlnR - Alcaligenaceae
Biological process: Malonate metabolism
Regulator family: GntR/Others
